Curated chemical-gene interactions, Comparative Toxicogenomics Database
Organism: organism not stated

Interactions in context:
- the compound binds to and results in decreased activity of GHSR protein (PMID 23977009)

Compound: N-(1-(4-(4-methoxybenzyl)-5-phenethyl-4H-1,2,4-triazol-3-yl)-2-(1H-indol-3-yl)ethyl)-2-aminoacetamide (MeSH C569751)
